Pathway figure: Schematic of the pathways linked to glycogen metabolism
Paper: Biochemical and Clinical Aspects of Glycogen Storage Diseases. Sara S. Ellingwood, et al. J Endocrinol. 2018 Sep;238(3):R131-R141. PMC6050127, F2
Candidate Homo sapiens genes, from OCR of the figure and alias matching: PTPN5

Caption: Schematic of the pathways linked to glycogen metabolism. Glycogen breakdown produces glucose-1-phosphate (via glycogenolysis) and glucose (via glycophagy and debranching enzyme activity). Both products enter into the glycolytic pathway giving rise to pyruvate which acts as a key precursor for the TCA cycle, fatty acid synthesis and gluconeogenesis. The interconversion of pyruvate to lactate and alanine further integrate the metabolism of the liver and muscle tissues. Additionally, fructose-6-phosphate generated in glycolysis can also shunt to the pentose phosphate pathway for nucleotide synthesis.
